Organism: Homo sapiens

Components:
NAA10 (N-alpha-acetyltransferase 10, UniProt P41227)
NAA16 (N-alpha-acetyltransferase 16, NatA auxiliary subunit, UniProt Q6N069)

Disease: Premature aging appearance-developmental delay-cardiac arrhythmia syndrome / N-terminal acetyltransferase deficiency (NATD) [MONDO:0010457] An enzymatic deficiency resulting in postnatal growth failure with severe delays and dysmorphic features. It is clinically characterized by wrinkled forehead, prominent eyes, widely opened anterior and posterior fontanels, downsloping palpebral fissures, thickened lids, large ears, flared nares, hypoplastic alae, short columella, protruding upper lip, and microretrognathia. There are also delayed closing of fontanels and broad great toes. Skin is characterized by redundancy or laxity with minimal subcutaneous fat, cutaneous capillary malformations, and very fine hair and eyebrows. Death results from cardiogenic shock following arrhythmia.; Microphthalmia, syndromic, 1 (MCOPS1) / Lenz type [MONDO:0018924] A rare syndrome defined by the canonical features of unilateral or bilateral microphthalmia or anophthalmia and defects in the skeletal and genitourinary systems. Microphthalmia is a disorder of eye formation, ranging from small size of a single eye to complete bilateral absence of ocular tissues (anophthalmia). In many cases, microphthalmia/anophthalmia occurs in association with syndromes that include non-ocular abnormalities. Anomalies of the digits, teeth, and ears are hallmarks of MCOPS1. Intellectual disability ranges from mild to severe, with self-mutilating behaviors and seizures in severely affected MCOPS1 individuals.
EC: 2.3.1.255
Rhea reactions: RHEA:50496, RHEA:50500, RHEA:50504, RHEA:50508, RHEA:50512, RHEA:50516
Evidence: physical interaction evidence used in manual assertion (ECO:0000353); intact:EBI-26376307
References: PMID 19480662, PMID 30054468

Complex: NatA N-alpha-acetyltransferase complex, NAA10-NAA16 variant
Complex Portal accession: CPX-6272
Also called: NAT2-ARD1 complex

N(alpha)-acetyltransferases responsible for the covalent attachment of an acetyl group (CH3CO) to the free alpha-amino group (NH3+) at the N-terminal end of a polypeptide, one of the most common co-translational modifications. This changes the electrostatic properties of proteins and therefore protein function, stability and localization. NatA co-translationally acetylates N-termini that bear a small amino acid (Ala, Ser, Thr, Cys, and occasionally Val and Gly), which is exposed after methionine cleavage by methionine aminopeptidases.

Gene Ontology: NatA complex (GO:0031415); peptide alpha-N-acetyltransferase activity (GO:0004596); cytoplasm (GO:0005737)